Carbofuran
Mus musculus, Comparative Toxicogenomics Database, MeSH D002235

Carbofuran results in decreased activity of protein:
- Ache, Bche, Ces1c (PMID 22209767)

Carbofuran results in decreased susceptibility to protein:
- Il2 (PMID 8349949)

Interactions in context:
- Carbofuran results in increased cleavage of and results in increased activity of CASP3 protein (PMID 25564422)

Effects on cell and tissue processes:
- Carbofuran results in decreased meiotic metaphase I, in Oocytes (PMID 25564422)
- Carbofuran results in decreased meiotic spindle organization, in Oocytes (PMID 25564422)
- Carbofuran results in decreased oocyte microtubule cytoskeleton organization, in Oocytes (PMID 25564422)
- Carbofuran results in increased positive regulation of cysteine-type endopeptidase activity involved in execution phase of apoptosis, in Oocytes (PMID 25564422)
- Carbofuran affects regulation of meiosis I, in Oocytes (PMID 25564422)
